3-methyladenine
Gallus gallus, Comparative Toxicogenomics Database, MeSH C025946

3-methyladenine results in increased expression of protein:
- HMOX1 (PMID 35051378)

3-methyladenine results in increased expression of mRNA:
- SOD1 (PMID 35051378)

Interactions in context:
- 3-methyladenine inhibits the reaction [[bisphenol A co-treated with Sodium Selenite deficiency] results in increased expression of ATG5 protein] (PMID 37683847)
- 3-methyladenine promotes the reaction [Arsenic Trioxide results in increased expression of BAK1 mRNA] (PMID 35051378)
- 3-methyladenine inhibits the reaction [Arsenic Trioxide results in increased expression of BAX protein] (PMID 35051378)
- 3-methyladenine promotes the reaction [[bisphenol A co-treated with Sodium Selenite deficiency] results in increased expression of BAX mRNA] (PMID 37683847)
- 3-methyladenine promotes the reaction [[bisphenol A co-treated with Sodium Selenite deficiency] results in increased expression of BAX protein] (PMID 37683847)
- [3-methyladenine co-treated with Arsenic Trioxide] results in increased expression of BCL2 protein (PMID 35051378)
- 3-methyladenine promotes the reaction [Arsenic Trioxide results in increased expression of BCL2 mRNA] (PMID 35051378)
- 3-methyladenine promotes the reaction [[bisphenol A co-treated with Sodium Selenite deficiency] results in decreased expression of BCL2 protein] (PMID 37683847)
- [3-methyladenine co-treated with Arsenic Trioxide] results in increased cleavage of CASP3 protein (PMID 35051378)
- 3-methyladenine promotes the reaction [[bisphenol A co-treated with Sodium Selenite deficiency] results in increased expression of CASP3 mRNA] (PMID 37683847)
- 3-methyladenine promotes the reaction [[bisphenol A co-treated with Sodium Selenite deficiency] results in increased expression of CASP3 protein] (PMID 37683847)
- 3-methyladenine promotes the reaction [Arsenic Trioxide results in increased expression of CASP8 mRNA] (PMID 35051378)
- [3-methyladenine co-treated with Arsenic Trioxide] results in increased expression of CASP9 mRNA (PMID 35051378)
- 3-methyladenine promotes the reaction [[bisphenol A co-treated with Sodium Selenite deficiency] results in increased expression of CASP9 mRNA] (PMID 37683847)
- 3-methyladenine promotes the reaction [[bisphenol A co-treated with Sodium Selenite deficiency] results in increased expression of CASP9 protein] (PMID 37683847)
- 3-methyladenine promotes the reaction [arsenite results in decreased expression of CAT protein] (PMID 31546213)
- 3-methyladenine promotes the reaction [[bisphenol A co-treated with Sodium Selenite deficiency] results in increased expression of CYCS mRNA] (PMID 37683847)
- 3-methyladenine promotes the reaction [[bisphenol A co-treated with Sodium Selenite deficiency] results in increased expression of CYCS protein] (PMID 37683847)
- 3-methyladenine promotes the reaction [Arsenic Trioxide results in increased expression of HMOX1 protein] (PMID 35051378)
- 3-methyladenine inhibits the reaction [[bisphenol A co-treated with Sodium Selenite deficiency] results in increased expression of PINK1 mRNA] (PMID 37683847)
- 3-methyladenine inhibits the reaction [[bisphenol A co-treated with Sodium Selenite deficiency] results in increased expression of PINK1 protein] (PMID 37683847)
- 3-methyladenine inhibits the reaction [[bisphenol A co-treated with Sodium Selenite deficiency] results in increased expression of PRKN mRNA] (PMID 37683847)
- 3-methyladenine inhibits the reaction [[bisphenol A co-treated with Sodium Selenite deficiency] results in increased expression of PRKN protein] (PMID 37683847)
- 3-methyladenine promotes the reaction [Arsenic Trioxide results in increased expression of SOD1 protein] (PMID 35051378)
- 3-methyladenine promotes the reaction [[bisphenol A co-treated with Sodium Selenite deficiency] results in decreased expression of SQSTM1 protein] (PMID 37683847)
- 3-methyladenine promotes the reaction [Arsenic Trioxide results in increased expression of TMBIM1 mRNA] (PMID 35051378)

Effects on cell and tissue processes:
- 3-methyladenine promotes the reaction [arsenite results in increased autophagosome], in Embryo, Nonmammalian, Hepatocytes, Cells, Cultured (PMID 31546213)
- 3-methyladenine promotes the reaction [arsenite results in decreased cellular metabolic process], in Embryo, Nonmammalian, Hepatocytes, Cells, Cultured (PMID 31546213)
- 3-methyladenine promotes the reaction [[arsenite results in increased detection of oxidative stress] which results in increased abundance of Malondialdehyde], in Embryo, Nonmammalian, Hepatocytes, Cells, Cultured (PMID 31546213)
- 3-methyladenine affects glutathione metabolic process, in Embryo, Nonmammalian, Hepatocytes, Cells, Cultured, Intracellular Space (PMID 35051378)
- [3-methyladenine affects glutathione metabolic process] which results in increased abundance of Glutathione, in Embryo, Nonmammalian, Hepatocytes, Cells, Cultured, Intracellular Space (PMID 35051378)
- 3-methyladenine promotes the reaction [[Arsenic Trioxide affects glutathione metabolic process] which results in increased abundance of Glutathione], in Embryo, Nonmammalian, Hepatocytes, Cells, Cultured, Intracellular Space (PMID 35051378)
- 3-methyladenine promotes the reaction [[Arsenic Trioxide affects glutathione metabolic process] which results in increased abundance of Glutathione Disulfide], in Embryo, Nonmammalian, Hepatocytes, Cells, Cultured, Intracellular Space (PMID 35051378)
- 3-methyladenine promotes the reaction [[arsenite affects glutathione metabolic process] which results in decreased abundance of Glutathione], in Embryo, Nonmammalian, Hepatocytes, Cells, Cultured (PMID 31546213)
- 3-methyladenine results in increased L-aspartate:2-oxoglutarate aminotransferase activity, in Embryo, Nonmammalian, Hepatocytes, Cells, Cultured (PMID 35051378)
- 3-methyladenine affects lipid catabolic process, in Embryo, Nonmammalian, Hepatocytes, Cells, Cultured, Intracellular Space (PMID 35051378)
- [3-methyladenine affects lipid catabolic process] which results in decreased abundance of Malondialdehyde, in Embryo, Nonmammalian, Hepatocytes, Cells, Cultured, Intracellular Space (PMID 35051378)
- 3-methyladenine promotes the reaction [[bisphenol A co-treated with Sodium Selenite deficiency] results in increased positive regulation of apoptotic process], in Brain, Neurons, Cells, Cultured (PMID 37683847)
- 3-methyladenine affects reactive oxygen species metabolic process, in Embryo, Nonmammalian, Hepatocytes, Cells, Cultured, Intracellular Space (PMID 35051378)
- [3-methyladenine affects reactive oxygen species metabolic process] which results in increased abundance of Reactive Oxygen Species, in Embryo, Nonmammalian, Hepatocytes, Cells, Cultured, Intracellular Space (PMID 35051378)
- 3-methyladenine inhibits the reaction [[Arsenic Trioxide affects reactive oxygen species metabolic process] which results in increased abundance of Reactive Oxygen Species], in Embryo, Nonmammalian, Hepatocytes, Cells, Cultured, Intracellular Space (PMID 35051378)
